Pathway figure: Targeting p85B nuclear translocation for the tumors with PIK3CA helical domain mutations
Paper: Targeting p85β nuclear translocation for the tumors with PIK3CA helical domain mutations. Baoyu He, et al. Genes Dis. 2022 Nov;9(6):1391-1393. PMC9485267, F1
Possible Homo sapiens genes, matched automatically to the figure's text: IRS1, USP7, EZH1, EZH2, DLG2

Caption: The oncogenic mechanism in tumors with PIK3CA helical domain mutations. PIK3CA helical domain mutations promote tumorigenesis through two independent pathways: (1) p110α helical domain mutant protein directly interacts with IRS1 to activate the canonical AKT pathway; and (2) p85β disassociates from p110α helical-domain-mutated PI3K complex and translocates into the nucleus to stabilize EZH1/2 and enhance H3K27 trimethylation. Simultaneously targeting PI3K-AKT signaling and the nuclear p85β-EZH1/2 pathways could be an effective therapy strategy for PIK3CA helical domain mutant cancers.
